Relations of Homo sapiens CAB39L in Comparative Toxicogenomics Database, through Pathway Commons
Gene-to-gene relations here were derived automatically, often by joining two papers through a shared chemical. They need not mean that one gene acts on the other.

CAB39L controls expression of CCNB1 [PMID 29059232]; CCND1 [PMID 29059232]; CTNNB1 [PMID 29059232]; MYC [PMID 29059232].
CAB39L has its expression controlled by EGF [PMID 24758408]; NOG [PMID 27188386].
CAB39L has its state changed by AQP7 [PMID 11972053, 32406909]; AQP9 [PMID 11972053, 19341753, 32406909]; AS3MT [PMID 28537708, 32406909]; CTSL [PMID 23968587, 32406909]; GSTO1 [PMID 16930657, 32406909]; PNP [PMID 12928150, 19248796, 32406909]; SLCO1B1 [PMID 16479312, 32406909].
CAB39L is affected by 17beta-estradiol [PMID 21185374, 24758408, 31614463]; Arsenic Trioxide [PMID 27829220, 29059232]; PhIP [PMID 20816883]; acrylamide [PMID 32763439]; arsenite(3-) [PMID 32406909]; benzo[a]pyrene [PMID 27901495]; benzo[e]pyrene [PMID 30157460]; butanal [PMID 26079696]; cadmium atom [PMID 23369406]; cadmium dichloride [PMID 26314618]; calcitriol [PMID 21592394]; cisplatin [PMID 27392435]; cytarabine [PMID 21198554]; dicrotophos [PMID 28302478]; dorsomorphin [PMID 27188386]; ethylparaben [PMID 37690743]; kojic acid [PMID 16595896]; mercury dibromide [PMID 26272509, 27188386]; methapyrilene [PMID 30157460]; methylmercury chloride [PMID 28001369]; nickel atom [PMID 24768652, 25583101]; phenethyl isothiocyanate [PMID 26678675]; phenylmercury acetate [PMID 26272509, 27188386]; sodium arsenite [PMID 24516582, 29301061]; sulforaphane [PMID 31838189].
CAB39L is affected by sunitinib [PMID 31533062]; testosterone [PMID 21592394]; trichostatin A [PMID 24935251]; triclosan [PMID 30510588]; urethane [PMID 28818685]; valproic acid [PMID 23179753, 24935251, 25979313, 26272509, 27188386].
CAB39L is in a complex with G3BP1.